# Aorta
Organism: Homo sapiens
Source: UniProt tissue, tissue

Members (56):
- ADAMTS2, ADRA1A, ASCL4, ASPN, ATP5F1C, ATP8B2, BIVM, BTBD10, CACNA1B, CACNA2D1, CACNA2D3, CD109, COL4A3, COL4A4, CSRP2, CYP4X1, EDNRA, EMILIN1, EMILIN2, HSPB1, HSPB7, ITGBL1, KCNK17, LMOD1, LRP5, LTBP1, LTBP2, MYH14, MYOCD, NR3C1, NTN4, PLOD2, PLVAP, POSTN, PPP1R14A, PTGES2, RASL11A, S1PR5, SAV1, SCRG1, SEPTIN8, SH3RF2, SLC22A3, SLC24A3, SLC24A4, SLC27A4, SPEG, STK33, TAS2R14, TINAGL1
- TPSAB1, USP43, USP51, VASN, ZNF107, ZNF423